# Cacng2 (calcium channel, voltage-dependent, gamma subunit 2)

Organism: Mus musculus
Source: PhosphoSitePlus regulatory sites

Modified sites with a known effect (12):
- S221 phosphorylation: ATDYLQAsAITRIPS | function: intracellular localization | note: AMPAR immobilization in synaptic membrane | PMID 20670832
- S228 phosphorylation: SAITRIPsYRYRYQR | function: activity, induced; molecular association, regulation; intracellular localization | process: neural plasticity | protein binding: ARC (disrupted) | note: regulates synaptic scaling | PMID 15664178; 20670832; 24882000; 25864631
- Y229 phosphorylation: AITRIPSyRYRYQRR | function: molecular association, regulation | protein binding: ARC (disrupted) | PMID 25864631
- S237 phosphorylation: RYRYQRRsRSSSRST | function: activity, induced; intracellular localization | note: AMPAR immobilization in synaptic membrane; enhances AMPA receptor responses and is required for long-term potentiation | PMID 15664178; 20670832
- S239 phosphorylation: RYQRRSRsSSRSTEP | function: activity, induced; intracellular localization | process: neural plasticity | note: AMPAR immobilization in synaptic membrane; enhances AMPA receptor responses and is required for long-term potentiation; regulates synaptic scaling | PMID 15664178; 20670832; 24882000
- S240 phosphorylation: YQRRSRSsSRSTEPS | function: activity, induced; intracellular localization | process: neural plasticity | note: AMPAR immobilization in synaptic membrane; enhances AMPA receptor responses and is required for long-term potentiation; regulates synaptic scaling | PMID 15664178; 20670832; 24882000
- S241 phosphorylation: QRRSRSSsRSTEPSH | function: activity, induced; intracellular localization | note: AMPAR immobilization in synaptic membrane; enhances AMPA receptor responses and is required for long-term potentiation | PMID 15664178; 20670832
- S243 phosphorylation: RSRSSSRsTEPSHSR | function: activity, induced; intracellular localization | note: AMPAR immobilization in synaptic membrane; enhances AMPA receptor responses and is required for long-term potentiation | PMID 15664178; 20670832
- S247 phosphorylation: SSRSTEPsHSRDASP | function: activity, induced; intracellular localization | note: AMPAR immobilization in synaptic membrane; enhances AMPA receptor responses and is required for long-term potentiation | PMID 15664178; 20670832
- S249 phosphorylation: RSTEPSHsRDASPVG | function: activity, induced; intracellular localization | note: AMPAR immobilization in synaptic membrane; enhances AMPA receptor responses and is required for long-term potentiation | PMID 15664178; 20670832
- S253 phosphorylation: PSHSRDAsPVGVKGF | function: activity, induced; intracellular localization | note: AMPAR immobilization in synaptic membrane; enhances AMPA receptor responses and is required for long-term potentiation | PMID 15664178; 20670832
- T321 phosphorylation: NTANRRTtPV_____ | function: molecular association, regulation | protein binding: PSD-93 (disrupted) | PMID 11805122

Protein type: Channel, calcium; Membrane protein, integral; Membrane protein, multi-pass
UniProt: O88602
